Possible Caenorhabditis elegans genes, matched automatically to the figure's text: egl-1, ced-9, ced-4, ced-3

Caption: A comparison between the apoptotic pathways in C. elegans, Drosophila and mammals reveals conservation and expansion of the apoptotic pathway during evolution. A. In C. elegans apoptotic signals regulate the interplay between Egl-1 (BH3-only homology) and CED-9 (Bcl-2 family homologue), liberating CED-4 (Apaf-1 homologue) to activate CED-3 (caspase-9 homologue) for programmed death of 131 cells. B. In Drosophila, many different signaling pathways regulate both the IAP antagonists Reaper, Hid, and Grim (RHG) and the apoptosome proteins Ark (Apaf-1 homologue) and Dronc (caspase-9 homologue). On the one hand, this causes the ubiquitin-mediated degradation of DIAP1 and de-repression of caspases, and on the other hand it enables Dronc (caspase-9 homologue) to associate with Ark, creating active apoptosomes and activation of the effector caspases DrICE and Dcp1. Both pathways are required for efficient caspase activation and are coordinately regulated, in analogy with driving a car with “gas” and “brake”. However, removal of the “brakes” is necessary for the efficient induction of apoptosis in vivo and often initiates it. The P35 protein can specifically inhibit the activity of Dcp-1 and DrICE. C. In mammals, the balance between pro-apoptotic and anti-apoptotic Bcl-2 family members is a key factor in the commitment to apoptosis by regulating the release of cytochrome c and IAP antagonists from mitochondria. Binding of cytochrome c to Apaf-1 promotes apoptosome assembly, which recruits and activates caspase-9. IAP antagonists liberate caspases from the inhibition of IAPs, most notably XIAP (X-linked inhibitor of apoptosis), which targets both initiator and effector caspases. The XIAP-antagonist ARTS is localized to the mitochondrial outer membrane and acts prior to the release of cytochrome c, Smac and other proteins released from the mitochondrial inter-membrane space.Homologues proteins (by either function or sequence) are similarly illustrated.
Paper: Programmed Cell Death in Animal Development and Disease. Yaron Fuchs, et al. Cell. ;147(4):742-758. PMC4511103, Figure 1
Pathway figure: Programmed Cell Death in Animal Development and Disease
